A compound

Properties:
  Formula: C20H26N2O2
  Exact mass: 326.1994
  Mol weight: 326.43

Reactions:
  Norajmaline + S-Adenosyl-L-methionine <=> this compound + S-Adenosyl-L-homocysteine (R05881, EC 2.1.1.392, 2.1.1.-)
  17-O-Acetylajmaline + H2O <=> this compound + Acetate (R07513, EC 3.1.1.80)
  S-Adenosyl-L-methionine + this compound <=> S-Adenosyl-L-homocysteine + 4-Methylajmaline (R13356, EC 2.1.1.393)

Pathways:
  Indole alkaloid biosynthesis (map00901)
  Metabolic pathways (map01100)
  Biosynthesis of secondary metabolites (map01110)

Modules:
  Ajmaline biosynthesis, geissoschizine => this compound (M00979)

Classification:
  Phytochemical compounds > Alkaloids > Alkaloids derived from tryptophan and anthranilic acid > Indole alkaloids
  Secondary metabolites in pathway maps [br08011.html] > Biosynthetic pathways and modules of secondary metabolites

The compound described above: Ajmaline
KEGG compound C06542

Comment:
  Same as: D00199

Cross-references:
  CAS: 4360-12-7
  PubChem: 8772
  ChEBI: 182962 28462
  KNApSAcK: C00001679 C00024294
  J-GLOBAL: J15.133E
